Pathway figure: Applications of CRISPR/Cas to Improve Crop Disease Resistance: Beyond Inactivation of Susceptibility Factors
Paper: Applications of CRISPR/Cas to Improve Crop Disease Resistance: Beyond Inactivation of Susceptibility Factors. Dirk Schenke, et al. iScience. 2020 Sep 25;23(9):101478. PMC7479627, F2

Caption: Potential CRISPR/Cas Applications to Increase Pathogen Resistance(A–E) Depending on the repair mechanism the CRISPR/Cas-induced double-strand breaks (DSBs) can lead to simple mutation of a certain sequence (via the error-prone non-homologous end joining [NHEJ] pathway), resulting often in small insertions or deletions (InDels) causing frameshift mutations and thereby loss of function (A). Alternatively, in the presence of a repair template, the DSB can be repaired via homology-directed repair (HDR) allowing the insertion of larger foreign DNA in a genomic locus of choice (B) or modification of a target region by introducing mutations of choice (C). Single-nucleotide mutations can further be induced by deploying cytosine base editors (CBEs) with cytidine deaminase or adenine base editors (ABEs) with adenine deaminase activity (D). Larger defined mutations can be induced by prime editing, which is based on nCas9 fused with reverse transcriptase depending on prime editing gRNA instead of normal sgRNAs (E). For details see text.
